MNXR197381: malonyl-CoA:anthocyanidin-3-O-beta-D-glucoside 6''-O-malonyltransferase

Reaction: malonyl-CoA + cyanidin 3-O-beta-D-glucoside + 3 H(+) = cyanidin 3-O-(6-O-malonyl-beta-D-glucoside) + CoA
Mass and charge balanced.
Compounds:
- malonyl-CoA (MNXM1106093; chebi:57384), C24H33N7O19P3S, charge -5, SMILES CC(C)(COP(=O)([O-])OP(=O)([O-])OC[C@H]1O[C@@H](N2C=NC3=C2N=CN=C3N)[C@H](O)[C@@H]1OP(=O)([O-])[O-])[C@@H](O)C(=O)NCCC(=O)NCCSC(=O)CC(=O)[O-]
- cyanidin 3-O-beta-D-glucoside (MNXM1371015; chebi:77857), C21H19O11, charge -1, SMILES [O-]C1=CC2=[O+]C(C3=CC(O)=C(O)C=C3)=C(O[C@@H]3O[C@H](CO)[C@@H](O)[C@H](O)[C@H]3O)C=C2C([O-])=C1
- H(+) (MNXM1; mnx:PROTON), H, charge 1, SMILES [H+]
- cyanidin 3-O-(6-O-malonyl-beta-D-glucoside) (MNXM1368831; chebi:31442), C24H23O14, charge 1, SMILES O=C(O)CC(=O)OC[C@H]1O[C@@H](OC2=CC3=C(O)C=C(O)C=C3[O+]=C2C2=CC=C(O)C(O)=C2)[C@H](O)[C@@H](O)[C@@H]1O
- CoA (MNXM727276; chebi:57287), C21H32N7O16P3S, charge -4, SMILES CC(C)(COP(=O)([O-])OP(=O)([O-])OC[C@H]1O[C@@H](N2C=NC3=C2N=CN=C3N)[C@H](O)[C@@H]1OP(=O)([O-])[O-])[C@@H](O)C(=O)NCCC(=O)NCCS
EC numbers: 2.3.1.171 (anthocyanin 6''-O-malonyltransferase)

The same reaction in each source database:
- KEGG R06817 (malonyl-CoA:anthocyanidin-3-O-beta-D-glucoside 6''-O-malonyltransferase): Cyanidin 3-O-glucoside + Malonyl-CoA <=> Cyanidin 3-O-(6-O-malonyl-beta-D-glucoside) + CoA
- MetaCyc RXN-15335 (cyanidin 3-O-beta-glucoside-6"-O-malonyltransferase): cyanidin-3-O-beta-D-glucoside + malonyl-CoA => CPD-16542 + coenzyme A
